Organism: Homo sapiens
Source: CollecTRI2
Regulator class: candidate transcription cofactor
Content: signed links from curated resources and from text mining of abstracts (ExTRI2); counts in brackets are statements of an increase or a decrease

Activated targets (5):
- SALL4 (spalt like transcription factor 4): ExTRI2; PMID 28619824
- PLAGL2 (PLAG1 like zinc finger 2): ExTRI2; PMID 36038663
- MEIS2 (Meis homeobox 2): ExTRI2; PMID 28619824
- NOS2 (nitric oxide synthase 2): ExTRI2 (3 up, 0 down); PMID 28381543
- TGFB1 (transforming growth factor beta 1): ExTRI2; PMID 33482393

Repressed targets (5):
- COQ7 (coenzyme Q7, hydroxylase): ExTRI2; PMID 29138278
- ADIPOR1 (adiponectin receptor 1): ExTRI2; PMID 29138278
- SETD1A (SET domain containing 1A, histone lysine methyltransferase): ExTRI2; PMID 17355966
- SDC4 (syndecan 4): ExTRI2; PMID 29138278
- COX7C (cytochrome c oxidase subunit 7C): ExTRI2; PMID 29138278

Targets with no sign in the literature, given a positive sign by the database's default rules (5):
- BIRC5 (baculoviral IAP repeat containing 5): ExTRI2; PMID 21123813
- CEBPA (CCAAT enhancer binding protein alpha): ExTRI2; PMID 29916805
- GATA1 (GATA binding protein 1): ExTRI2; PMID 29916805
- KLF1 (KLF transcription factor 1): ExTRI2; PMID 29916805
- ZEB1 (zinc finger E-box binding homeobox 1): ExTRI2; PMID 32094334

Regulator: SETD1B (SET domain containing 1B, histone lysine methyltransferase)
